Characterised fungal biosynthetic genes: penisentenol (FunBGCs)

Organism: Penicillium herquei TJ403-A1

Genes, in cluster order
- pstB: cytochrome P450 monooxygenase PstB